MNXR178266: RXN-7712.c

Reaction: 2-oxoglutarate (MNXM1368744) + CO2 (MNXM13) + NAD(P)H (MNXM588019) = D-isocitrate (MNXM507486) + NAD(P) (MNXM588018)
Not balanced or not checked.

The same reaction in each source database:
- ModelSEED rxn28359 (RXN-7712.c): CO2 + 2-Oxoglutarate + NAD(P)H = NAD(P) + D-isocitrate
